Shenkang Pills on Early-Stage Diabetic Nephropathy in db/db Mice via Inhibiting AURKB/RacGAP1/RhoA Signaling Pathway
Effects of Shenkang Pills on Early-Stage Diabetic Nephropathy in db/db Mice via Inhibiting AURKB/RacGAP1/RhoA Signaling Pathway. Fujing Wang, et al. Front Pharmacol. 2022;13:781806. PMC8873791, F6

Network pharmacology analysis. (A) A Venn diagram showed the intersection of the component targets of SKP, DN disease targets, and DEGs by RNA-seq for common targets analysis. (B) A component-target network constructed by Cytoscape software. (C) An associated protein–protein interaction (PPI) diagram predicted by String website.

Automatic matches of the figure's words to Homo sapiens gene names (unchecked): TERT, AURKA, NEK2, IGFBP3, ADAM12, P2RY2, SLC5A2, KCNN2, ITGA2, TGM1, EPHB2, ADAMTS5, AVPR2, AURKB
